Glycerophospholipid metabolism in Halothermothrix orenii (strain H 168 / OCM 544 / DSM 9562)

Class: Membrane lipid metabolism

Member: Glycerol-3-phosphate dehydrogenase [NAD(P)+], gene gpsA (Hore_10550), UniProt B8CWZ1, EC 1.1.1.94
  dihydroxyacetone phosphate + NADH + H(+) => sn-glycerol 3-phosphate + NAD(+) [RHEA:11092]
  dihydroxyacetone phosphate + NADPH + H(+) => sn-glycerol 3-phosphate + NADP(+) [RHEA:11096]
  Location: Cytoplasm
  Evidence for the pathway: by sequence model
